SMAD6 arginine methylation inhibits SMAD1 signaling (Human)
Organism: Homo sapiens
Type: Gene Ontology causal activity model

Activities:
1. cytokine activity, enabled by BMP4 [direct assay: PMID 14749725]
   occurs in: extracellular region [GO_REF:0000024, PMID 16604073]
   part of: BMP signaling pathway [PMID 17472960]
   indirectly positively regulates (+) step 2 (PRMT1 protein-arginine N-methyltransferase activity) [direct assay: PMID 14749725]

2. protein-arginine N-methyltransferase activity, enabled by PRMT1 [direct assay: PMID 33667543]
   input: SMAD6 [PMID 33667543]
   occurs in: cytoplasm [PMID 26876602]
   part of: regulation of BMP signaling pathway [PMID 33667543]
   directly positively regulates (+) step 3 (SMAD6 protein sequestering activity) [direct assay: PMID 33667543]

3. protein sequestering activity, enabled by SMAD6 [direct assay: PMID 33667543]
   input: SMAD1 [PMID 33667543]
   occurs in: cytoplasm [PMID 33667543]
   part of: negative regulation of BMP signaling pathway [PMID 33667543]
   removes input for (-) step 4 (SMAD4 DNA-binding transcription activator activity, RNA polymerase II-specific) [direct assay: PMID 33667543]

4. DNA-binding transcription activator activity, RNA polymerase II-specific, enabled by SMAD4 [direct assay: PMID 18832382]
   input: SMAD1 [PMID  33667543]
   occurs in: nucleus [PMID 12161428]
   part of: BMP signaling pathway [PMID 9389648]
   directly positively regulates (+) step 5 (SMAD1 DNA-binding transcription factor activity) [direct assay: PMID 10823886]

5. DNA-binding transcription factor activity, enabled by SMAD1 [direct assay: PMID 9389648]
   occurs in: nucleus [PMID 9759503]
   part of: BMP signaling pathway [PMID 8653785]

Gene products: BMP4, PRMT1, SMAD1, SMAD4, SMAD6